Toluene
Mus musculus, Comparative Toxicogenomics Database, MeSH D014050

Toluene results in increased expression of mRNA:
- Aif1, Gfap, Hmox1, Tlr4, Tnf (PMID 21381054)
- Bdnf, Ccl3, Grin2a, Thy1 (PMID 17870172)
- Camk4, Creb1, Fosb, Grin2b (PMID 16737738)
- Ngf, Ntrk1, Ntrk2 (PMID 19932712)
- Stat3, Stat4, Stat5a (PMID 21601613)
- Mir15b, Mir301 (PMID 34921580)
- Grin1 (PMID 20804784)
- Il5 (PMID 17481687)

Toluene results in decreased expression of mRNA:
- Bdnf, Ngfr, Ntrk1 (PMID 17481687)
- Foxp3, Gata3, Tbx21 (PMID 19571489)
- Neat1, Tet3 (PMID 34921580)
- Grin2b (PMID 21607994)
- Il12a (PMID 22057034)

Toluene affects the expression of mRNA:
- Foxp3, Gata3, Il12a, Il4 (PMID 21601613)

Toluene results in decreased activity of protein:
- Kcnj6, Kcnma1 (PMID 16626657)
- Il2 (PMID 1650334)

Toluene results in increased activity of protein:
- Casp3 (PMID 20804784)
- Nqo1 (PMID 20079720)

Toluene results in increased expression of protein:
- Fn1 (PMID 21601613)
- Ngf (PMID 17481687)

Interactions in context:
- [Formaldehyde co-treated with Benzene co-treated with Toluene co-treated with Xylenes] results in increased expression of CXCL15 protein (PMID 24733833)
- CYP2E1 protein results in increased metabolism of Toluene (PMID 8461037)
- [Toluene co-treated with Benzene] results in increased activity of CYP2E1 protein (PMID 18455711)
- Risperidone inhibits the reaction [Toluene promotes the reaction [4-iodo-2,5-dimethoxyphenylisopropylamine results in increased expression of EGR2 protein]] (PMID 32980479)
- Toluene promotes the reaction [4-iodo-2,5-dimethoxyphenylisopropylamine results in increased expression of EGR2 protein] (PMID 32980479)
- Risperidone inhibits the reaction [Toluene promotes the reaction [4-iodo-2,5-dimethoxyphenylisopropylamine results in increased expression of FOS protein]] (PMID 32980479)
- Toluene promotes the reaction [4-iodo-2,5-dimethoxyphenylisopropylamine results in increased expression of FOS protein] (PMID 32980479)
- Toluene promotes the reaction [Serotonin results in increased activity of HTR3A protein] (PMID 12681521)
- [Formaldehyde co-treated with Benzene co-treated with Toluene co-treated with Xylenes] results in decreased expression of IFNG (PMID 22863854)
- [Formaldehyde co-treated with Benzene co-treated with Toluene co-treated with Xylenes] affects the expression of IL6 (PMID 22863854)
- [Formaldehyde co-treated with Benzene co-treated with Toluene co-treated with Xylenes] results in decreased expression of MIR1187 mRNA (PMID 24733833)
- [Formaldehyde co-treated with Benzene co-treated with Toluene co-treated with Xylenes] results in decreased expression of MIR122 mRNA (PMID 24733833)
- [Formaldehyde co-treated with Benzene co-treated with Toluene co-treated with Xylenes] results in increased expression of MIR125A mRNA (PMID 24733833)
- [Formaldehyde co-treated with Benzene co-treated with Toluene co-treated with Xylenes] results in decreased expression of MIR125B-2 mRNA (PMID 24733833)
- [Formaldehyde co-treated with Benzene co-treated with Toluene co-treated with Xylenes] results in decreased expression of MIR140 mRNA (PMID 24733833)
- [Formaldehyde co-treated with Benzene co-treated with Toluene co-treated with Xylenes] results in decreased expression of MIR142 mRNA (PMID 24733833)
- [Formaldehyde co-treated with Benzene co-treated with Toluene co-treated with Xylenes] results in decreased expression of MIR150 mRNA (PMID 24733833)
- [Formaldehyde co-treated with Benzene co-treated with Toluene co-treated with Xylenes] results in decreased expression of MIR30B mRNA (PMID 24733833)
- [Formaldehyde co-treated with Benzene co-treated with Toluene co-treated with Xylenes] results in decreased expression of MIR3472 mRNA (PMID 24733833)
- [Formaldehyde co-treated with Benzene co-treated with Toluene co-treated with Xylenes] results in decreased expression of MIR34B mRNA (PMID 24733833)
- [Formaldehyde co-treated with Benzene co-treated with Toluene co-treated with Xylenes] results in decreased expression of MIR34C mRNA (PMID 24733833)
- [Formaldehyde co-treated with Benzene co-treated with Toluene co-treated with Xylenes] results in decreased expression of MIR431 mRNA (PMID 24733833)
- [Formaldehyde co-treated with Benzene co-treated with Toluene co-treated with Xylenes] results in decreased expression of MIR99B mRNA (PMID 24733833)
- [Formaldehyde co-treated with Benzene co-treated with Toluene co-treated with Xylenes] results in decreased expression of MIRLET7A-1 mRNA (PMID 24733833)
- Buthionine Sulfoximine promotes the reaction [[Benzene co-treated with Toluene] results in increased activity of NQO1 protein] (PMID 20079720)
- [Toluene co-treated with Benzene] results in increased activity of NQO1 protein (PMID 20079720)
- [Formaldehyde co-treated with Benzene co-treated with Toluene co-treated with Xylenes] results in increased expression of NTF3 protein (PMID 22863854)
- [S-8 fuel co-treated with Benzene co-treated with Toluene co-treated with ethylbenzene co-treated with Xylenes co-treated with pseudocumene co-treated with Naphthalenes co-treated with phenylcyclohexane] results in increased expression of PTGS2 mRNA (PMID 17890764)
- [Formaldehyde co-treated with Benzene co-treated with Toluene co-treated with Xylenes] results in decreased expression of TAC1 (PMID 22863854)

Effects on cell and tissue processes:
- Acetylcysteine inhibits the reaction [Toluene affects adult locomotory behavior] (PMID 29935984)
- Toluene affects adult locomotory behavior (PMID 29935984)
- 7-chlorokynurenic acid inhibits the reaction [dimethylglycine inhibits the reaction [Toluene affects chemical synaptic transmission, postsynaptic]], in CA1 Region, Hippocampal (PMID 33086094)
- dimethylglycine inhibits the reaction [Toluene affects chemical synaptic transmission, postsynaptic], in CA1 Region, Hippocampal (PMID 33086094)
- Toluene affects chemical synaptic transmission, postsynaptic, in CA1 Region, Hippocampal (PMID 33086094)
- [Formaldehyde co-treated with Benzene co-treated with Toluene co-treated with Xylenes] results in decreased glutathione biosynthetic process, in Lung (PMID 24733833)
- 7-chlorokynurenic acid inhibits the reaction [dimethylglycine inhibits the reaction [Toluene results in decreased long-term synaptic potentiation]], in CA1 Region, Hippocampal (PMID 33086094)
- dimethylglycine inhibits the reaction [Toluene results in decreased long-term synaptic potentiation], in CA1 Region, Hippocampal (PMID 33086094)
- Toluene results in decreased long-term synaptic potentiation, in CA1 Region, Hippocampal (PMID 33086094)
- 4-carboxyphenylglycine analog inhibits the reaction [Acetylcysteine inhibits the reaction [Toluene results in decreased memory]] (PMID 29935984)
- Acetylcysteine inhibits the reaction [Toluene results in decreased memory] (PMID 29935984)
- dimethylglycine inhibits the reaction [Toluene results in decreased memory] (PMID 33086094)
- LY 341495 inhibits the reaction [Acetylcysteine inhibits the reaction [Toluene results in decreased memory]] (PMID 29935984)
- Risperidone inhibits the reaction [Toluene results in decreased memory] (PMID 32980479)
- Toluene results in decreased memory (PMID 29935984, 32980479, 33086094)
- Toluene promotes the reaction [4-iodo-2,5-dimethoxyphenylisopropylamine results in increased multicellular organismal movement], in Head (PMID 32980479)
- Risperidone inhibits the reaction [Toluene affects the reaction [4-iodo-2,5-dimethoxyphenylisopropylamine affects neuronal signal transduction]], in Prefrontal Cortex (PMID 32980479)
- Toluene affects the reaction [4-iodo-2,5-dimethoxyphenylisopropylamine affects neuronal signal transduction], in Prefrontal Cortex (PMID 32980479)
- [Formaldehyde co-treated with Benzene co-treated with Toluene co-treated with Xylenes] results in increased nitric oxide biosynthetic process, in Lung (PMID 24733833)
- dimethylglycine inhibits the reaction [Toluene results in decreased response to environmental enrichment] (PMID 33086094)
- Toluene results in decreased response to environmental enrichment (PMID 33086094)
- 4-carboxyphenylglycine analog inhibits the reaction [Acetylcysteine inhibits the reaction [Toluene results in decreased social behavior]] (PMID 29935984)
- Acetylcysteine inhibits the reaction [Toluene results in decreased social behavior] (PMID 29935984)
- dimethylglycine inhibits the reaction [Toluene results in decreased social behavior] (PMID 33086094)
- Haloperidol inhibits the reaction [Toluene affects social behavior] (PMID 32980479)
- LY 341495 inhibits the reaction [Acetylcysteine inhibits the reaction [Toluene results in decreased social behavior]] (PMID 29935984)
- Risperidone inhibits the reaction [Toluene affects social behavior] (PMID 32980479)
- Toluene affects social behavior (PMID 32980479)
- Toluene results in decreased social behavior (PMID 29935984, 33086094)
